Curated chemical-gene interactions, Comparative Toxicogenomics Database
Organism: Rattus norvegicus

The compound results in increased expression of mRNA:
- Abcc3, Aldh1a1, Cyp2b2, Cyp3a23-3a1, Mme (PMID 33426623)

The compound results in decreased expression of mRNA:
- Eln, Ky, Megf11 (PMID 33426623)
- Star (PMID 36410587)

The compound results in decreased expression of protein:
- Lhb (PMID 36410587)

Interactions in context:
- [the compound co-treated with clothianidin] results in increased expression of ABCC3 mRNA (PMID 33426623)
- [thiacloprid co-treated with the compound] results in increased expression of ABCC3 mRNA (PMID 33426623)
- [the compound co-treated with clothianidin] results in increased expression of ALDH1A1 mRNA (PMID 33426623)
- [thiacloprid co-treated with the compound] results in increased expression of ALDH1A1 mRNA (PMID 33426623)
- [the compound co-treated with clothianidin] results in increased expression of CYP2B2 mRNA (PMID 33426623)
- [thiacloprid co-treated with the compound] results in increased expression of CYP2B2 mRNA (PMID 33426623)
- [the compound co-treated with clothianidin] results in increased expression of CYP3A23-3A1 mRNA (PMID 33426623)
- [thiacloprid co-treated with the compound] results in increased expression of CYP3A23-3A1 mRNA (PMID 33426623)
- [the compound co-treated with clothianidin] results in decreased expression of CYP7A1 mRNA (PMID 33426623)
- [thiacloprid co-treated with the compound] results in decreased expression of CYP7A1 mRNA (PMID 33426623)
- [the compound co-treated with clothianidin] results in decreased expression of ELN mRNA (PMID 33426623)
- [thiacloprid co-treated with the compound] results in decreased expression of ELN mRNA (PMID 33426623)
- [the compound co-treated with clothianidin] results in decreased expression of KY mRNA (PMID 33426623)
- [thiacloprid co-treated with the compound] results in decreased expression of KY mRNA (PMID 33426623)
- [the compound co-treated with clothianidin] results in decreased expression of MEGF11 mRNA (PMID 33426623)
- [thiacloprid co-treated with the compound] results in decreased expression of MEGF11 mRNA (PMID 33426623)
- [the compound co-treated with clothianidin] results in increased expression of MME mRNA (PMID 33426623)
- [thiacloprid co-treated with the compound] results in increased expression of MME mRNA (PMID 33426623)
- [the compound co-treated with clothianidin] results in decreased expression of SLC6A1 mRNA (PMID 33426623)
- [thiacloprid co-treated with the compound] results in decreased expression of SLC6A1 mRNA (PMID 33426623)

Effects on cell and tissue processes:
- the compound results in decreased plasma membrane organization, in PC12 Cells (PMID 28774849)
- the compound results in decreased plasma membrane organization, in Neurons, Cell Line, Transformed (PMID 28774849)
- the compound results in increased positive regulation of cellular metabolic process, in PC12 Cells, Mitochondria (PMID 28774849)
- the compound results in increased positive regulation of cellular metabolic process, in Neurons, Cell Line, Transformed, Mitochondria (PMID 28774849)
- the compound inhibits the reaction [Potassium Chloride results in increased positive regulation of cytosolic calcium ion concentration], in PC12 Cells (PMID 28774849)
- the compound results in increased positive regulation of reactive oxygen species biosynthetic process, in PC12 Cells, Mitochondria (PMID 28774849)

Compound: enilconazole (MeSH C017435)
